Curated chemical-gene interactions, Comparative Toxicogenomics Database
Organism: Rattus norvegicus

The compound results in decreased activity of protein:
- Ahr (PMID 2160969)

The compound results in decreased degradation of protein:
- Igfbp5 (PMID 8894652)

Interactions in context:
- the compound inhibits the reaction [Tetrachlorodibenzodioxin binds to AHR protein] (PMID 1322109)
- the compound inhibits the reaction [Tetrachlorodibenzodioxin promotes the reaction [AHR protein binds to CYP1A1 enhancer]] (PMID 1322109)
- Zinc inhibits the reaction [the compound results in decreased activity of AHR protein] (PMID 2160969)
- the compound inhibits the reaction [Adenosine Triphosphate results in increased activity of MMP9 protein] (PMID 20195827)

Effects on cell and tissue processes:
- the compound affects the reaction [Antimycin A results in increased apoptotic process], in PC12 Cells (PMID 23868660)
- the compound inhibits the reaction [Iron Compounds results in increased apoptotic process], in Hepatocytes, Cells, Cultured (PMID 14680689)
- the compound promotes the reaction [[Flavin Mononucleotide co-treated with Sodium Chloride co-treated with Edetic Acid co-treated with ammonium ferrous sulfate co-treated with NADP metabolite co-treated with Enzymes and Coenzymes] results in increased lipid oxidation] (PMID 106178)
- the compound promotes the reaction [[[Flavin Mononucleotide co-treated with Sodium Chloride co-treated with Edetic Acid co-treated with ammonium ferrous sulfate co-treated with NADP metabolite co-treated with Enzymes and Coenzymes] results in increased lipid oxidation] which results in increased abundance of Malondialdehyde] (PMID 106178)
- the compound inhibits the reaction [Asbestos, Serpentine results in increased membrane lipid catabolic process], in Lung, Pulmonary Alveoli, Macrophages (PMID 20702345)

Compound: 1,10-phenanthroline (MeSH C025205)
